Curated chemical-gene interactions, Comparative Toxicogenomics Database
Organism: Phalacrocorax carbo

The compound results in increased expression of mRNA:
- CYP1A4, CYP1A5 (PMID 16679348)

Compound: 1,2,3,4,6,7,8-heptachlorodibenzofuran (MeSH C473650)
